Air Pollutants (part 60 of 72)
Homo sapiens, Comparative Toxicogenomics Database, MeSH D000393

- [Air Pollutants results in increased abundance of Particulate Matter] which results in decreased expression of TCF4 mRNA (PMID 38156290)
- [Smoke results in increased abundance of Air Pollutants] which results in increased expression of TCF7 mRNA (PMID 38245732)
- [Air Pollutants results in increased abundance of Particulate Matter analog] which results in decreased expression of TCF7L1 mRNA (PMID 38156290)
- [Air Pollutants results in increased abundance of Particulate Matter] which results in decreased expression of TCF7L1 mRNA (PMID 38156290)
- [Air Pollutants results in increased abundance of [Acrolein co-treated with methacrylaldehyde co-treated with alpha-pinene co-treated with Ozone]] which results in increased expression of TCF7L2 mRNA (PMID 32699268)
- [Air Pollutants results in increased abundance of Particulate Matter] which results in decreased expression of TCFL5 mRNA (PMID 37586242)
- [Air Pollutants results in increased abundance of [Acrolein co-treated with methacrylaldehyde co-treated with alpha-pinene co-treated with Ozone]] which results in increased oxidation of TCHP mRNA (PMID 32699268)
- [Smoke results in increased abundance of Air Pollutants] which results in decreased expression of TCIM mRNA (PMID 38245732)
- [Air Pollutants results in increased abundance of Ozone] which affects the expression of TCIRG1 mRNA (PMID 35430440)
- [Air Pollutants results in increased abundance of Particulate Matter] which results in decreased expression of TCIRG1 mRNA (PMID 38156290)
- [Smoke results in increased abundance of Air Pollutants] which results in decreased expression of TCIRG1 mRNA (PMID 38245732)
- [Air Pollutants results in increased abundance of Particulate Matter] which results in decreased expression of TCL1B mRNA (PMID 38200189)
- [Smoke results in increased abundance of Air Pollutants] which results in increased expression of TCN1 mRNA (PMID 38245732)
- [Air Pollutants results in increased abundance of [Acrolein co-treated with methacrylaldehyde co-treated with alpha-pinene co-treated with Ozone]] which results in increased oxidation of TCOF1 mRNA (PMID 32699268)
- [Air Pollutants results in increased abundance of [Acrolein co-treated with methacrylaldehyde co-treated with alpha-pinene co-treated with Ozone]] which results in increased oxidation of TCP1 mRNA (PMID 32699268)
- [Air Pollutants results in increased abundance of Ozone] which affects the expression of TCP1 mRNA (PMID 35430440)
- [Air Pollutants results in increased abundance of Particulate Matter] which results in increased expression of TCP11L2 mRNA (PMID 37586242)
- [Air Pollutants results in increased abundance of Particulate Matter] which results in decreased expression of TCTA mRNA (PMID 38156290)
- [Air Pollutants results in increased abundance of Ozone] which affects the expression of TCTE3 mRNA (PMID 35430440)
- [Air Pollutants results in increased abundance of [Acrolein co-treated with methacrylaldehyde co-treated with alpha-pinene co-treated with Ozone]] which results in increased expression of TCTN1 mRNA (PMID 32699268)
- [Smoke results in increased abundance of Air Pollutants] which results in increased expression of TCTN1 mRNA (PMID 38245732)
- [Air Pollutants results in increased abundance of Particulate Matter] which results in increased expression of TCTN2 mRNA (PMID 37586242)
- [Smoke results in increased abundance of Air Pollutants] which results in increased expression of TCTN2 mRNA (PMID 38245732)
- [Air Pollutants results in increased abundance of [Acrolein co-treated with methacrylaldehyde co-treated with alpha-pinene co-treated with Ozone]] which results in increased oxidation of TCTN3 mRNA (PMID 32699268)
- [Air Pollutants results in increased abundance of Particulate Matter] which results in decreased expression of TCTN3 mRNA (PMID 37586242)
- [Air Pollutants results in increased abundance of [Acrolein co-treated with methacrylaldehyde co-treated with alpha-pinene co-treated with Ozone]] which results in increased oxidation of TDG mRNA (PMID 32699268)
- [Smoke results in increased abundance of Air Pollutants] which results in decreased expression of TDG mRNA (PMID 38245732)
- [Air Pollutants results in increased abundance of [Acrolein co-treated with methacrylaldehyde co-treated with alpha-pinene co-treated with Ozone]] which results in increased oxidation of TDP1 mRNA (PMID 32699268)
- [Air Pollutants results in increased abundance of Particulate Matter] which results in decreased expression of TDP2 mRNA (PMID 37586242)
- [[Coal results in increased abundance of Smoke] which results in increased abundance of Air Pollutants] which results in decreased expression of TDRD3 mRNA (PMID 26468118)
- [Air Pollutants results in increased abundance of Particulate Matter] which results in increased expression of TDRKH-AS1 mRNA (PMID 38156290)
- [Air Pollutants results in increased abundance of Particulate Matter] which results in decreased expression of TEAD2 mRNA (PMID 38156290)
- [Air Pollutants results in increased abundance of Particulate Matter] which results in increased expression of TEAD2 mRNA (PMID 37586242)
- [Air Pollutants results in increased abundance of [Acrolein co-treated with methacrylaldehyde co-treated with alpha-pinene co-treated with Ozone]] which results in increased oxidation of TEAD4 mRNA (PMID 32699268)
- [Air Pollutants results in increased abundance of Particulate Matter] which results in decreased expression of TEAD4 mRNA (PMID 38156290)
- [Air Pollutants results in increased abundance of Ozone] which affects the expression of TECPR1 mRNA (PMID 35430440)
- [Air Pollutants results in increased abundance of Ozone] which affects the expression of TECR mRNA (PMID 35430440)
- [Air Pollutants results in increased abundance of Particulate Matter analog] which results in decreased expression of TECR mRNA (PMID 38156290)
- [Air Pollutants results in increased abundance of Particulate Matter] which results in decreased expression of TECR mRNA (PMID 38156290)
- [Smoke results in increased abundance of Air Pollutants] which results in increased expression of TECR mRNA (PMID 38245732)
- [Air Pollutants results in increased abundance of [Acrolein co-treated with methacrylaldehyde co-treated with alpha-pinene co-treated with Ozone]] which results in increased oxidation of TEDC1 mRNA (PMID 32699268)
- [Smoke results in increased abundance of Air Pollutants] which results in increased expression of TEDC1 mRNA (PMID 38245732)
- [Air Pollutants results in increased abundance of [Acrolein co-treated with methacrylaldehyde co-treated with alpha-pinene co-treated with Ozone]] which results in increased oxidation of TEDC2 mRNA (PMID 32699268)
- [Air Pollutants results in increased abundance of Particulate Matter] which results in decreased expression of TEK mRNA (PMID 37586242)
- [Smoke results in increased abundance of Air Pollutants] which results in increased expression of TEKT1 mRNA (PMID 38245732)
- [Smoke results in increased abundance of Air Pollutants] which results in increased expression of TEKT2 mRNA (PMID 38245732)
- [Smoke results in increased abundance of Air Pollutants] which results in increased expression of TEKT4 mRNA (PMID 38245732)
- [Air Pollutants results in increased abundance of Nitrogen Oxides] which results in decreased methylation of TENM1 (PMID 28843141)
- [Air Pollutants results in increased abundance of Particulate Matter] which results in decreased expression of TENM2 mRNA (PMID 26382838)
- [Smoke results in increased abundance of Air Pollutants] which results in decreased expression of TENT4A mRNA (PMID 38245732)
- [Air Pollutants results in increased abundance of Particulate Matter] which results in decreased expression of TENT4B mRNA (PMID 37586242)
- [Air Pollutants results in increased abundance of [Acrolein co-treated with methacrylaldehyde co-treated with alpha-pinene co-treated with Ozone]] which results in decreased expression of TENT5A mRNA (PMID 32699268)
- [Air Pollutants results in increased abundance of Particulate Matter] which affects the methylation of and affects the expression of TENT5A mRNA (PMID 33212358)
- [Air Pollutants results in increased abundance of Particulate Matter analog] which results in decreased expression of TENT5B mRNA (PMID 38156290)
- [Air Pollutants results in increased abundance of Particulate Matter] which results in decreased expression of TENT5B mRNA (PMID 38156290)
- [Air Pollutants results in increased abundance of Particulate Matter] which results in increased expression of TENT5C mRNA (PMID 38200189)
- [Air Pollutants results in increased abundance of [Acrolein co-treated with methacrylaldehyde co-treated with alpha-pinene co-treated with Ozone]] which results in increased expression of TEP1 mRNA (PMID 32699268)
- [Air Pollutants results in increased abundance of Ozone] which affects the expression of TEP1 mRNA (PMID 35430440)
- [Air Pollutants results in increased abundance of Ozone] which affects the expression of TEPSIN mRNA (PMID 35430440)
- [Smoke results in increased abundance of Air Pollutants] which results in increased expression of TEPSIN mRNA (PMID 38245732)
- [Air Pollutants results in increased abundance of [Acrolein co-treated with methacrylaldehyde co-treated with alpha-pinene co-treated with Ozone]] which results in increased oxidation of TERT mRNA (PMID 32699268)
- [Air Pollutants results in increased abundance of [Acrolein co-treated with methacrylaldehyde co-treated with alpha-pinene co-treated with Ozone]] which results in increased oxidation of TES mRNA (PMID 32699268)
- [[Coal results in increased abundance of Smoke] which results in increased abundance of Air Pollutants] which results in decreased expression of TES mRNA (PMID 26468118)
- [Air Pollutants results in increased abundance of Particulate Matter analog] which results in decreased expression of TESK2 mRNA (PMID 38156290)
- [Air Pollutants results in increased abundance of Particulate Matter] which results in decreased expression of TESK2 mRNA (PMID 38156290)
- [Air Pollutants results in increased abundance of Particulate Matter analog] which results in decreased expression of TET1 mRNA (PMID 38156290)
- [Air Pollutants results in increased abundance of Particulate Matter] which results in decreased expression of TET1 mRNA (PMID 38156290)
- [Air Pollutants results in increased abundance of Ozone] which affects the expression of TET3 mRNA (PMID 35430440)
- [Smoke results in increased abundance of Air Pollutants] which results in decreased expression of TET3 mRNA (PMID 38245732)
- [Air Pollutants results in increased abundance of Particulate Matter] which results in increased expression of TEX13A mRNA (PMID 37586242)
- [Air Pollutants results in increased abundance of Particulate Matter] which results in decreased expression of TEX15 mRNA (PMID 38156290)
- [Smoke results in increased abundance of Air Pollutants] which results in increased expression of TEX26 mRNA (PMID 38245732)
- [Air Pollutants results in increased abundance of [Acrolein co-treated with methacrylaldehyde co-treated with alpha-pinene co-treated with Ozone]] which results in increased oxidation of TEX264 mRNA (PMID 32699268)
- [Air Pollutants results in increased abundance of Particulate Matter] which results in decreased expression of TEX53 mRNA (PMID 38200189)
- [Smoke results in increased abundance of Air Pollutants] which results in increased expression of TF mRNA (PMID 38245732)
- [Air Pollutants results in increased abundance of Particulate Matter] which results in increased expression of TFAP2A mRNA (PMID 37586242)
- [Smoke results in increased abundance of Air Pollutants] which results in decreased expression of TFAP2A mRNA (PMID 38245732)
- [Air Pollutants results in increased abundance of Particulate Matter] which results in increased expression of TFAP2C mRNA (PMID 37586242)
- [Air Pollutants results in increased abundance of Particulate Matter] which results in increased expression of TFAP2D mRNA (PMID 37586242)
- [[Coal results in increased abundance of Smoke] which results in increased abundance of Air Pollutants] which results in decreased expression of TFB2M mRNA (PMID 26468118)
- [Air Pollutants results in increased abundance of Particulate Matter] which results in decreased expression of TFDP1 mRNA (PMID 38156290)
- [Air Pollutants results in increased abundance of Ozone] which affects the expression of TFDP2 mRNA (PMID 35430440)
- [Air Pollutants results in increased abundance of Ozone] which affects the expression of TFE3 mRNA (PMID 35430440)
- [Air Pollutants results in increased abundance of Particulate Matter analog] which results in decreased expression of TFEB mRNA (PMID 38156290)
- [Smoke results in increased abundance of Air Pollutants] which results in increased expression of TFF3 mRNA (PMID 38245732)
- [Air Pollutants results in increased abundance of [Acrolein co-treated with methacrylaldehyde co-treated with alpha-pinene co-treated with Ozone]] which results in increased oxidation of TFIP11 mRNA (PMID 32699268)
- [Air Pollutants results in increased abundance of Particulate Matter] which results in decreased expression of TFIP11-DT mRNA (PMID 38156290)
- [Smoke results in increased abundance of Air Pollutants] which results in increased expression of TFIP11-DT mRNA (PMID 38245732)
- [Air Pollutants results in increased abundance of [Acrolein co-treated with methacrylaldehyde co-treated with alpha-pinene co-treated with Ozone]] which results in decreased expression of and results in increased oxidation of TFPI mRNA (PMID 32699268)
- [Air Pollutants results in increased abundance of Particulate Matter] which results in decreased expression of TFPI mRNA (PMID 38156290)
- [Smoke results in increased abundance of Air Pollutants] which results in decreased expression of TFPI2 mRNA (PMID 38245732)
- [Smoke results in increased abundance of Air Pollutants] which results in increased expression of TFPT mRNA (PMID 38245732)
- [Air Pollutants results in increased abundance of [Acrolein co-treated with methacrylaldehyde co-treated with alpha-pinene co-treated with Ozone]] which results in increased oxidation of TFRC mRNA (PMID 32699268)
- [Air Pollutants results in increased abundance of Particulate Matter] which results in increased expression of TFRC protein (PMID 35608139)
- [Air Pollutants results in increased abundance of Ozone] which affects the expression of TG mRNA (PMID 35430440)
- [Air Pollutants results in increased abundance of Particulate Matter] which results in decreased expression of TGDS mRNA (PMID 37586242)
- [Air Pollutants results in increased abundance of Particulate Matter] which results in increased expression of TGDS mRNA (PMID 38156290)
- [Air Pollutants results in increased abundance of Particulate Matter analog] which results in increased expression of TGFA mRNA (PMID 38156290)
- [Air Pollutants results in increased abundance of Particulate Matter] which results in increased expression of TGFA mRNA (PMID 36442402, 38156290)
- [Air Pollutants results in increased abundance of Particulate Matter] which results in increased methylation of TGFA gene (PMID 36442402)
- [Air Pollutants results in increased abundance of Ozone] which results in increased expression of TGFB1 protein (PMID 29791759)
- [Air Pollutants results in increased abundance of Particulate Matter] which results in decreased expression of TGFB1 mRNA (PMID 38200189)
- [Air Pollutants results in increased abundance of Particulate Matter] which results in increased expression of TGFB1 protein (PMID 35795853)
- salvianolic acid B inhibits the reaction [[Air Pollutants results in increased abundance of Particulate Matter] which results in increased expression of TGFB1 protein] (PMID 35795853)
- ST2825 inhibits the reaction [[Air Pollutants results in increased abundance of Particulate Matter] which results in increased expression of TGFB1 protein] (PMID 35795853)
- [Air Pollutants results in increased abundance of [Acrolein co-treated with methacrylaldehyde co-treated with alpha-pinene co-treated with Ozone]] which results in increased oxidation of TGFB1I1 mRNA (PMID 32699268)
- [Air Pollutants results in increased abundance of Particulate Matter] which results in decreased expression of TGFB1I1 mRNA (PMID 37586242)
- [Air Pollutants results in increased abundance of Particulate Matter analog] which results in decreased expression of TGFB2 mRNA (PMID 38156290)
- [Air Pollutants results in increased abundance of Particulate Matter] which results in decreased expression of TGFB2 mRNA (PMID 38156290)
- [Smoke results in increased abundance of Air Pollutants] which results in decreased expression of TGFB2-OT1 mRNA (PMID 38245732)
- [Air Pollutants results in increased abundance of Particulate Matter] which results in decreased expression of TGFB3 mRNA (PMID 38156290)
- [Air Pollutants results in increased abundance of Particulate Matter] which results in decreased methylation of TGFB3 gene (PMID 36442402)
- [Air Pollutants results in increased abundance of Particulate Matter] which results in increased expression of TGFB3 mRNA (PMID 36442402)
- [Air Pollutants results in increased abundance of Ozone] which affects the expression of TGFBI mRNA (PMID 35430440)
- [Air Pollutants results in increased abundance of Particulate Matter] which results in decreased expression of TGFBI mRNA (PMID 37586242, 38156290)
- [Air Pollutants results in increased abundance of [Acrolein co-treated with methacrylaldehyde co-treated with alpha-pinene co-treated with Ozone]] which results in increased oxidation of TGFBR1 mRNA (PMID 32699268)
- [Air Pollutants results in increased abundance of Particulate Matter analog] which results in decreased expression of TGFBR2 mRNA (PMID 38156290)
- [Air Pollutants results in increased abundance of Particulate Matter] which results in decreased expression of TGFBR2 mRNA (PMID 38156290)
- [Air Pollutants results in increased abundance of Particulate Matter analog] which results in decreased expression of TGFBR3 mRNA (PMID 38156290)
- [Air Pollutants results in increased abundance of Particulate Matter] which results in decreased expression of TGFBR3 mRNA (PMID 37586242, 38156290)
- [Air Pollutants results in increased abundance of [Acrolein co-treated with methacrylaldehyde co-treated with alpha-pinene co-treated with Ozone]] which results in decreased expression of TGIF1 mRNA (PMID 32699268)
- [Air Pollutants results in increased abundance of Particulate Matter analog] which results in decreased expression of TGM1 mRNA (PMID 38156290)
- [Air Pollutants results in increased abundance of Particulate Matter] which results in decreased expression of TGM1 mRNA (PMID 38156290)
- [Air Pollutants results in increased abundance of Particulate Matter analog] which results in decreased expression of TGM2 mRNA (PMID 38156290)
- [Air Pollutants results in increased abundance of Particulate Matter] which results in decreased expression of TGM2 mRNA (PMID 38156290)
- [Air Pollutants results in increased abundance of Particulate Matter] which results in increased expression of TGM2 mRNA (PMID 37586242)
- [Smoke results in increased abundance of Air Pollutants] which results in decreased expression of TGM2 mRNA (PMID 38245732)
- [[Coal results in increased abundance of Smoke] which results in increased abundance of Air Pollutants] which results in increased expression of TGM7 mRNA (PMID 26468118)
- [Air Pollutants results in increased abundance of [Acrolein co-treated with methacrylaldehyde co-treated with alpha-pinene co-treated with Ozone]] which affects the expression of TGOLN2 mRNA (PMID 32699268)
- [Air Pollutants results in increased abundance of Nitrogen Dioxide] which results in decreased methylation of THAP1 3' UTR (PMID 28843141)
- [Air Pollutants results in increased abundance of Particulate Matter] which results in decreased expression of THAP1 mRNA (PMID 37586242)
- [Air Pollutants results in increased abundance of Particulate Matter analog] which results in increased expression of THAP10 mRNA (PMID 38156290)
- [Air Pollutants results in increased abundance of Particulate Matter] which results in decreased expression of THAP10 mRNA (PMID 37586242)
- [Air Pollutants results in increased abundance of Particulate Matter] which results in increased expression of THAP10 mRNA (PMID 38156290)
- [Air Pollutants results in increased abundance of Particulate Matter] which results in decreased expression of THAP12 mRNA (PMID 37586242)
- [Air Pollutants results in increased abundance of Particulate Matter] which results in increased expression of THAP6 mRNA (PMID 38156290)
- [[Coal results in increased abundance of Smoke] which results in increased abundance of Air Pollutants] which results in decreased expression of THAP6 mRNA (PMID 26468118)
- [Air Pollutants results in increased abundance of Particulate Matter] which results in decreased expression of THAP8 mRNA (PMID 38156290)
- [Air Pollutants results in increased abundance of Particulate Matter] which results in increased expression of THAP9-AS1 mRNA (PMID 38156290)
- [Air Pollutants results in increased abundance of Particulate Matter] which results in increased expression of THBD mRNA (PMID 32487172, 38156290)
- [Air Pollutants results in increased abundance of Particulate Matter analog] which results in decreased expression of THBS1 mRNA (PMID 38156290)
- [Air Pollutants results in increased abundance of Particulate Matter] which results in decreased expression of THBS1 mRNA (PMID 38156290)
- [Air Pollutants results in increased abundance of Particulate Matter analog] which results in increased expression of THBS2 mRNA (PMID 38156290)
- [Air Pollutants results in increased abundance of Ozone] which affects the expression of THBS3 mRNA (PMID 35430440)
- [Smoke results in increased abundance of Air Pollutants] which results in increased expression of THBS3-AS1 mRNA (PMID 38245732)
- [Air Pollutants results in increased abundance of [Acrolein co-treated with methacrylaldehyde co-treated with alpha-pinene co-treated with Ozone]] which results in increased expression of THEMIS2 mRNA (PMID 32699268)
- [Air Pollutants results in increased abundance of Ozone] which affects the expression of THEMIS2 mRNA (PMID 35430440)
- [Air Pollutants results in increased abundance of Particulate Matter analog] which results in increased expression of THNSL1 mRNA (PMID 38156290)
- [Air Pollutants results in increased abundance of Particulate Matter] which results in increased expression of THNSL2 mRNA (PMID 38156290)
- [Air Pollutants results in increased abundance of [Acrolein co-treated with methacrylaldehyde co-treated with alpha-pinene co-treated with Ozone]] which results in increased expression of and results in increased oxidation of THOC1 mRNA (PMID 32699268)
- [Air Pollutants results in increased abundance of [Acrolein co-treated with methacrylaldehyde co-treated with alpha-pinene co-treated with Ozone]] which results in increased oxidation of THOC2 mRNA (PMID 32699268)
- [Air Pollutants results in increased abundance of Particulate Matter] which results in decreased expression of THOC7 mRNA (PMID 37586242)
- [Air Pollutants results in increased abundance of Particulate Matter] which results in increased expression of THOC7 mRNA (PMID 35653832)
- [Air Pollutants results in increased abundance of Particulate Matter] which results in decreased expression of THRA mRNA (PMID 38156290)
- [Air Pollutants results in increased abundance of [Acrolein co-treated with methacrylaldehyde co-treated with alpha-pinene co-treated with Ozone]] which results in decreased expression of and results in increased oxidation of THRB mRNA (PMID 32699268)
- [Air Pollutants results in increased abundance of Particulate Matter] which results in decreased expression of THRB mRNA (PMID 38156290)
- [Air Pollutants results in increased abundance of [Acrolein co-treated with methacrylaldehyde co-treated with alpha-pinene co-treated with Ozone]] which results in decreased expression of THSD4 mRNA (PMID 32699268)
- [Smoke results in increased abundance of Air Pollutants] which results in increased expression of THSD8 mRNA (PMID 38245732)
- [Air Pollutants results in increased abundance of Particulate Matter] which results in decreased expression of THUMPD1 mRNA (PMID 37586242)
- [Air Pollutants results in increased abundance of Ozone] which affects the expression of THUMPD3 mRNA (PMID 35430440)
- [Air Pollutants results in increased abundance of Particulate Matter] which results in decreased expression of THY1 mRNA (PMID 38156290)
- [Air Pollutants results in increased abundance of [Acrolein co-treated with methacrylaldehyde co-treated with alpha-pinene co-treated with Ozone]] which results in increased oxidation of TIA1 mRNA (PMID 32699268)
- [Air Pollutants results in increased abundance of [Acrolein co-treated with methacrylaldehyde co-treated with alpha-pinene co-treated with Ozone]] which results in increased oxidation of TIAM1 mRNA (PMID 32699268)
- [Air Pollutants results in increased abundance of Particulate Matter] which results in decreased expression of TIAM2 mRNA (PMID 37586242)
- [Air Pollutants results in increased abundance of [Acrolein co-treated with methacrylaldehyde co-treated with alpha-pinene co-treated with Ozone]] which results in increased oxidation of TICRR mRNA (PMID 32699268)
- [Air Pollutants results in increased abundance of Ozone] which affects the expression of TIFAB mRNA (PMID 35430440)
- [Air Pollutants results in increased abundance of Particulate Matter] which results in decreased expression of TIGAR mRNA (PMID 37586242)
- [Air Pollutants results in increased abundance of Ozone] which affects the expression of TIGD1 mRNA (PMID 35430440)
- [Air Pollutants results in increased abundance of Particulate Matter] which results in increased expression of TIGD1 mRNA (PMID 35653832)
- [Air Pollutants results in increased abundance of Particulate Matter] which results in decreased expression of TIGD2 mRNA (PMID 37586242)
- [Air Pollutants results in increased abundance of Particulate Matter] which results in increased expression of TIGD5 mRNA (PMID 37586242)
- [[Coal results in increased abundance of Smoke] which results in increased abundance of Air Pollutants] which results in decreased expression of TIGD7 mRNA (PMID 26468118)
- [Air Pollutants results in increased abundance of Particulate Matter] which results in decreased expression of TIMELESS mRNA (PMID 37586242)
- [Smoke results in increased abundance of Air Pollutants] which results in increased expression of TIMELESS mRNA (PMID 38245732)
- [Air Pollutants results in increased abundance of Particulate Matter] which results in decreased expression of TIMM10 mRNA (PMID 37586242)
- [Air Pollutants results in increased abundance of [Acrolein co-treated with methacrylaldehyde co-treated with alpha-pinene co-treated with Ozone]] which results in increased oxidation of TIMM17A mRNA (PMID 32699268)
- [Air Pollutants results in increased abundance of Particulate Matter] which results in decreased expression of TIMM17A mRNA (PMID 37586242)
- [[Coal results in increased abundance of Smoke] which results in increased abundance of Air Pollutants] which results in decreased expression of TIMM17A mRNA (PMID 26468118)
- [Air Pollutants results in increased abundance of Particulate Matter] which results in decreased expression of TIMM21 mRNA (PMID 37586242)
- [Air Pollutants results in increased abundance of Particulate Matter] which results in decreased expression of TIMM23 mRNA (PMID 37586242)
- [Air Pollutants results in increased abundance of Particulate Matter] which results in decreased expression of TIMM29 mRNA (PMID 37586242)
- [Air Pollutants results in increased abundance of [Acrolein co-treated with methacrylaldehyde co-treated with alpha-pinene co-treated with Ozone]] which results in decreased expression of and results in increased oxidation of TIMM44 mRNA (PMID 32699268)
- [Air Pollutants results in increased abundance of [Acrolein co-treated with methacrylaldehyde co-treated with alpha-pinene co-treated with Ozone]] which results in decreased expression of TIMM50 mRNA (PMID 32699268)
- [Smoke results in increased abundance of Air Pollutants] which results in decreased expression of TIMM8B mRNA (PMID 38245732)
- [Air Pollutants results in increased abundance of Particulate Matter] which results in decreased expression of TIMM9 mRNA (PMID 37586242)
- [Air Pollutants results in increased abundance of Particulate Matter] which results in increased expression of TIMM9 mRNA (PMID 38156290)
- [Smoke results in increased abundance of Air Pollutants] which results in decreased expression of TIMM9 mRNA (PMID 38245732)
- [Air Pollutants results in increased abundance of Particulate Matter] which results in decreased expression of TIMMDC1 mRNA (PMID 37586242)
- [Air Pollutants results in increased abundance of Particulate Matter] which results in decreased expression of TIMP1 mRNA (PMID 37586242, 38200189)
- [[Vehicle Emissions results in increased abundance of Soot] co-treated with [Air Pollutants results in increased abundance of [Sulfur Dioxide co-treated with Nitrogen Dioxide]]] results in increased expression of TIMP1 mRNA (PMID 35736886)
- [Air Pollutants results in increased abundance of Particulate Matter analog] which results in decreased expression of TIMP2 mRNA (PMID 38156290)
- [Air Pollutants results in increased abundance of Particulate Matter] which affects the expression of TIMP2 mRNA (PMID 39671242)
- [Air Pollutants results in increased abundance of Particulate Matter] which results in decreased expression of TIMP2 mRNA (PMID 38156290)
- [Air Pollutants results in increased abundance of Particulate Matter] which results in decreased expression of TIMP2 protein (PMID 39671242)
- [Glucose co-treated with Air Pollutants] results in decreased expression of TIMP2 mRNA (PMID 26179980)
